Pathway: CTP biosynthesis via de novo pathway
Organism: Campylobacter fetus subsp. fetus (strain 82-40)

Class: Pyrimidine metabolism

Sub-pathway: UDP from UMP (UMPK route)
Step 1 of 1: Uridylate kinase, gene pyrH (CFF8240_1214), UniProt A0RQ89, EC 2.7.4.22
  UMP + ATP = UDP + ADP [RHEA:24400]
  Regulation: Allosterically activated by GTP. Inhibited by UTP.
  Location: Cytoplasm
  Evidence for the pathway: by sequence model
